AP2M1 (Homo sapiens): relations recorded in PhosphoSitePlus

AP2M1 has its phosphorylation controlled by AAK1 [PMID 11877457, 16498080, 18158287, 18691976, 19664994, 19690332 and 17 more]; BMP2K [PMID 11877457, 16498080, 18158287, 18691976, 19664994, 19690332 and 17 more]; LRRK2 [PMID 11877457, 16498080, 18158287, 18691976, 19664994, 19690332 and 17 more].
AP2M1 has its state changed by AAK1 [PMID 11516654, 11877457, 11877461, 14617351, 16498080, 17494869 and 21 more].